Organism: Mus musculus

Components:
1. Arid4b (AT-rich interactive domain-containing protein 4B, UniProt A2CG63)
2. Arid4a (AT-rich interactive domain-containing protein 4A, UniProt F8VPQ2)
3. Hdac1 (Histone deacetylase 1, UniProt O09106)
4. Sap30 (Histone deacetylase complex subunit SAP30, UniProt O88574)
5. Hdac2 (Histone deacetylase 2, UniProt P70288)
6. Brms1l (Breast cancer metastasis-suppressor 1-like protein, UniProt Q3U1T3)
7. Tet1 (Methylcytosine dioxygenase TET1, UniProt Q3URK3)
8. Sap30l (Histone deacetylase complex subunit SAP30L, UniProt Q5SQF8)
9. Sin3a (Paired amphipathic helix protein Sin3a, UniProt Q60520)
10. Rbbp4 (Histone-binding protein RBBP4, UniProt Q60972)
11. Rbbp7 (Histone-binding protein RBBP7, UniProt Q60973)
12. Sap130 (Histone deacetylase complex subunit SAP130, UniProt Q8BIH0)
13. Suds3 (Sin3 histone deacetylase corepressor complex component SDS3, UniProt Q8BR65)
14. Sinhcaf (SIN3-HDAC complex-associated factor, UniProt Q8C8M1)
15. Ogt (UDP-N-acetylglucosamine--peptide N-acetylglucosaminyltransferase 110 kDa subunit, UniProt Q8CGY8)
16. Brms1 (Breast cancer metastasis-suppressor 1 homolog, UniProt Q99N20)
17. Ing2 (Inhibitor of growth protein 2, UniProt Q9ESK4)
18. Ing1 (Inhibitor of growth protein 1, UniProt Q9QXV3)

EC: 3.5.1.98
Rhea reactions: RHEA:58196
Evidence: biological system reconstruction evidence based on inference from background scientific knowledge used in manual assertion (ECO:0005547)
References: PMID 11238380, PMID 14559996, PMID 20142042, PMID 24189169, PMID 33800128

Complex: SIN3A histone deacetylase complex, ES cell-specific variant
Complex Portal accession: CPX-3441
Also called: Sin3/HDAC corepressor complex; Sin3/HDAC co-repressor complex; mSIN3A complex

A embryonic stem cell-specific histone deacetylation complex (HDAC) that is distinguished from the common SIN3A complex (CPX-3443) by the additional core subunits FAM60A, OCT, TET1. Negatively regulates gene expression of genes regulating G1/S and G2/M cell cycle transitions and required to promote rapid proliferation while preventing unscheduled differentiation. May bind to DNA directly via subunit FAM60A and is recruited to gene promoters by specific transcription factor such as Rest (Q8VIG1), Rb (P13405), Hbp1 (Q8R316), the Myc‐inhibitors Mxi1 (P50540) and Mad1l1/MAD1 (Q9WTX8), Klf13 (Q9JJZ6), Foxk1 (P42128) and Foxk2 (Q3UCQ1) as well as with the nuclear hormone repressors, Ncor1 (Q60974) and Ncor2/SMRT (Q9WU42) and/or SWI/SNF chromatin remodelling complexes. Binds H3K4me2 and H3K4me3 histones via subunits Ing1 and Ing2 and hypoacetylated histones via subunits Rbbp4 and Rbbp7. Mutations that abrogate its repressor activity may activate the TGF-beta signaling pathway leading to changes in cell morphology and increase in cell migration related to cancer progression. Cancer cell lines appear to express canonical and mutated versions of SIN3A complexes. May include several accessory proteins such as Bahcc1 (Q3UHR0), Bbx (Q8VBW5), Irs4 (Q9Z0Y7), Phf23 (Q8BSN5), Sap18 (O55128) and Tnrc18 (Q80WC3).

Properties: MW: approx 1.2 MDa

Gene Ontology: histone binding (GO:0042393); histone deacetylase activity (GO:0004407); positive regulation of stem cell population maintenance (GO:1902459); DNA binding transcription factor activity (GO:0003700); Sin3-type complex (GO:0070822); nucleus (GO:0005634); negative regulation of stem cell population maintenance (GO:1902455); negative regulation of transforming growth factor beta receptor signaling pathway (GO:0030512); negative regulation of cell migration (GO:0030336); negative regulation of transcription by RNA polymerase II (GO:0000122)